Complex: 17S U2 snRNP
Species: Homo sapiens
Database: CORUM
Description: Spliceosome assembly is initiated by the interaction of the U1 snRNP with the 5' splice site, forming the E complex. The latter also contains the 17S U2 snRNP, which at this stage associates via a non-base pairing interaction. In a subsequent ATP-dependent step, the U2 snRNA base pairs with the branch site of the pre-mRNA leading to stable association of the U2 snRNP and formation of the so-called A complex or prespliceosome.
Functions: nucleus; RNA splicing
Purification: coimmunoprecipitation
Reference: PMID 12234937

Subunits (33):
- SNRPB2 (small nuclear ribonucleoprotein polypeptide B2): U2 small nuclear ribonucleoprotein B''
- PHF5A (PHD finger protein 5A): PHD finger-like domain-containing protein 5A
- RBM17 (RNA binding motif protein 17): Splicing factor 45
- HMG20B (high mobility group 20B): SWI/SNF-related matrix-associated actin-dependent regulator of chromatin subfamily E member 1-related
- SF3B6 (splicing factor 3b subunit 6): Splicing factor 3B subunit 6
- SNRPD3 (small nuclear ribonucleoprotein D3 polypeptide): Small nuclear ribonucleoprotein Sm D3
- CHERP (calcium homeostasis endoplasmic reticulum protein): Calcium homeostasis endoplasmic reticulum protein
- SNRPF (small nuclear ribonucleoprotein polypeptide F): Small nuclear ribonucleoprotein F
- SF3B5 (splicing factor 3b subunit 5): Splicing factor 3B subunit 5
- U2AF1 (U2 small nuclear RNA auxiliary factor 1): Splicing factor U2AF 35 kDa subunit
- SNRPG (small nuclear ribonucleoprotein polypeptide G): Small nuclear ribonucleoprotein G
- DNAJC8 (DnaJ heat shock protein family (Hsp40) member C8): DnaJ homolog subfamily C member 8
- SNRPA1 (small nuclear ribonucleoprotein polypeptide A'): U2 small nuclear ribonucleoprotein A'
- PUF60 (poly(U) binding splicing factor 60): Poly(U)-binding-splicing factor PUF60
- U2SURP (U2 snRNP associated SURP domain containing): U2 snRNP-associated SURP motif-containing protein
- HSPD1 (heat shock protein family D (Hsp60) member 1): 60 kDa heat shock protein, mitochondrial
- SF3A3 (splicing factor 3a subunit 3): Splicing factor 3A subunit 3
- SNRPE (small nuclear ribonucleoprotein polypeptide E): Small nuclear ribonucleoprotein E
- TRAP1 (TNF receptor associated protein 1): Heat shock protein 75 kDa, mitochondrial
- SRSF1 (serine and arginine rich splicing factor 1): Serine/arginine-rich splicing factor 1
- SF3A1 (splicing factor 3a subunit 1): Splicing factor 3A subunit 1
- SF3A2 (splicing factor 3a subunit 2): Splicing factor 3A subunit 2
- SNRPD2 (small nuclear ribonucleoprotein D2 polypeptide): Small nuclear ribonucleoprotein Sm D2
- SNRPD1 (small nuclear ribonucleoprotein D1 polypeptide): Small nuclear ribonucleoprotein Sm D1
- DDX46 (DEAD-box helicase 46): Probable ATP-dependent RNA helicase DDX46
- SF3B3 (splicing factor 3b subunit 3): Splicing factor 3B subunit 3
- SNRPB (small nuclear ribonucleoprotein polypeptides B and B1): Small nuclear ribonucleoprotein-associated proteins B and B'
- DHX15 (DEAH-box helicase 15): ATP-dependent RNA helicase DHX15
- U2AF2 (U2 small nuclear RNA auxiliary factor 2): Splicing factor U2AF 65 kDa subunit
- SF3B1 (splicing factor 3b subunit 1): Splicing factor 3B subunit 1
- SF3B4 (splicing factor 3b subunit 4): Splicing factor 3B subunit 4
- SMNDC1 (survival motor neuron domain containing 1): Survival of motor neuron-related-splicing factor 30
- SF3B2 (splicing factor 3b subunit 2): Splicing factor 3B subunit 2
